An enzyme

[Reaction]
  an (E)-omega-(methylsulfanyl)alkanal oxime + [reduced NADPH---hemoprotein reductase] + glutathione + O2 = an S-[(1E)-1-(hydroxyimino)-omega-(methylsulfanyl)alkyl]-L-glutathione + [oxidized NADPH---hemoprotein reductase] + 2 H2O (overall reaction)
  (1a) an (E)-omega-(methylsulfanyl)alkanal oxime + [reduced NADPH---hemoprotein reductase] + O2 = a 1-(methylsulfanyl)-4-aci-nitroalkane + [oxidized NADPH---hemoprotein reductase] + H2O
  (1b) a 1-(methylsulfanyl)-4-aci-nitroalkane + glutathione = an S-[(1E)-1-(hydroxyimino)-omega-(methylsulfanyl)alkyl]-L-glutathione + H2O

[Reactions in KEGG]
  4-Methylthiobutanaldoxime + L-Cysteine + [Reduced NADPH---hemoprotein reductase] + Oxygen <=> S-(4-Methylthiobutylthiohydroximoyl)-L-cysteine + [Oxidized NADPH---hemoprotein reductase] + 2 H2O (R08666)
  omega-(Methylthio)-(E)-alkanal oxime + [Reduced NADPH---hemoprotein reductase] + Glutathione + Oxygen <=> (E)-1-(Glutathione-S-yl)-omega-(methylthio)alkylhydroximate + [Oxidized NADPH---hemoprotein reductase] + 2 H2O (R11650)
  omega-(Methylthio)-(E)-alkanal oxime + [Reduced NADPH---hemoprotein reductase] + Oxygen <=> 1-aci-Nitro-omega-(methylthio)alkane + [Oxidized NADPH---hemoprotein reductase] + H2O (R11651)
  1-aci-Nitro-omega-(methylthio)alkane + Glutathione <=> (E)-1-(Glutathione-S-yl)-omega-(methylthio)alkylhydroximate + H2O (R11652)

[Substrates]
  (E)-omega-(methylsulfanyl)alkanal oxime; [reduced NADPH---hemoprotein reductase]; glutathione; O2; 1-(methylsulfanyl)-4-aci-nitroalkane

[Products]
  S-[(1E)-1-(hydroxyimino)-omega-(methylsulfanyl)alkyl]-L-glutathione; [oxidized NADPH---hemoprotein reductase]; H2O; 1-(methylsulfanyl)-4-aci-nitroalkane

[Pathways]
  Glucosinolate biosynthesis (map00966)

The enzyme described above: (methylsulfanyl)alkanaldoxime N-monooxygenase
EC 1.14.14.43
Class: Oxidoreductases > Acting on paired donors, with incorporation or reduction of molecular oxygen > With reduced flavin or flavoprotein as one donor, and incorporation of one atom of oxygen into the other donor
Systematic name: (E)-omega-(methylsulfanyl)alkananal oxime,[reduced NADPH---hemoprotein reductase]:oxygen oxidoreductase (N-hydroxylating)
Also called: CYP83A1 (gene name); (methylthio)alkanaldoxime N-monooxygenase; (E)-omega-(methylthio)alkananaldoxime,[reduced NADPH---hemoprotein reductase]:oxygen oxidoreductase (N-hydroxylating)

[Comment]
  This cytochrome P-450 (heme thiolate) enzyme is involved in the biosynthesis of glucosinolates in plants. The enzyme catalyses an N-hydroxylation of the E isomer of omega-(methylsulfanyl)alkanal oximes, forming an aci-nitro intermediate that reacts non-enzymically with glutathione to produce an N-alkyl-thiohydroximate adduct, the committed precursor of glucosinolates. In the absence of a thiol compound, the enzyme is suicidal, probably due to interaction of the reactive aci-nitro intermediate with active site residues.

[Orthologs]
  (methylthio)alkanaldoxime N-monooxygenase (CYP83A1, K12156): Arabidopsis CYP83A1

[History]
  EC 1.14.14.43 created 2017

[References]
  Bak S et al. CYP83B1, a cytochrome P450 at the metabolic branch point in auxin and indole glucosinolate biosynthesis in Arabidopsis. Plant Cell 13:101-11 (2001) PMID:11158532
  Naur P et al. CYP83A1 and CYP83B1, two nonredundant cytochrome P450 enzymes metabolizing oximes in the biosynthesis of glucosinolates in Arabidopsis. Plant Physiol 133:63-72 (2003) PMID:12970475
  Clausen M et al. The bifurcation of the cyanogenic glucoside and glucosinolate biosynthetic pathways. Plant J 84:558-73 (2015) PMID:26361733
